ketol-acid reductoisomerase [NAD(P)(+)]
Rhea reaction RHEA:22068 (part 2 of 3)

- Dictyoglomus thermophilum (strain ATCC 35947 / DSM 3960 / H-6-12): ilvC, Ketol-acid reductoisomerase (NADP(+)) (B5YEF3; by sequence model)
- Dictyoglomus turgidum (strain DSM 6724 / Z-1310): ilvC, Ketol-acid reductoisomerase (NADP(+)) (B8E2W8; by sequence model)
- Dinoroseobacter shibae (strain DSM 16493 / NCIMB 14021 / DFL 12): ilvC, Ketol-acid reductoisomerase (NADP(+)) (A8LS39; by sequence model)
- Ectopseudomonas mendocina (strain ymp) (Pseudomonas mendocina): ilvC, Ketol-acid reductoisomerase (NADP(+)) (A4XR11; by sequence model)
- Edwardsiella ictaluri (strain 93-146): ilvC, Ketol-acid reductoisomerase (NADP(+)) (C5BBA8; by sequence model)
- Enterobacter sp. (strain 638): ilvC, Ketol-acid reductoisomerase (NADP(+)) (A4WG34; by sequence model)
- Erwinia tasmaniensis (strain DSM 17950 / CFBP 7177 / CIP 109463 / NCPPB 4357 / Et1/99): ilvC, Ketol-acid reductoisomerase (NADP(+)) (B2VG69; by sequence model)
- Erythrobacter litoralis (strain HTCC2594): ilvC, Ketol-acid reductoisomerase (NADP(+)) (Q2NAU8; by sequence model)
- Escherichia coli (strain 55989 / EAEC): ilvC, Ketol-acid reductoisomerase (NADP(+)) (B7L8B5; by sequence model)
- Escherichia coli (strain ATCC 8739 / DSM 1576 / NBRC 3972 / NCIMB 8545 / WDCM 00012 / Crooks): ilvC, Ketol-acid reductoisomerase (NADP(+)) (B1IWC4; by sequence model)
- Escherichia coli (strain K12 / DH10B): ilvC, Ketol-acid reductoisomerase (NADP(+)) (B1X9Z0; by sequence model)
- Escherichia coli (strain K12 / MC4100 / BW2952): ilvC, Ketol-acid reductoisomerase (NADP(+)) (C4ZZ44; by sequence model)
- Escherichia coli (strain SE11): ilvC, Ketol-acid reductoisomerase (NADP(+)) (B6I4B1; by sequence model)
- Escherichia coli (strain SMS-3-5 / SECEC): ilvC, Ketol-acid reductoisomerase (NADP(+)) (B1LLU9; by sequence model)
- Escherichia coli (strain UTI89 / UPEC): ilvC, Ketol-acid reductoisomerase (NADP(+)) (Q1R4G3; by sequence model)
- Escherichia coli O127:H6 (strain E2348/69 / EPEC): ilvC, Ketol-acid reductoisomerase (NADP(+)) (B7UMN1; by sequence model)
- Escherichia coli O139:H28 (strain E24377A / ETEC): ilvC, Ketol-acid reductoisomerase (NADP(+)) (A7ZTX6; by sequence model)
- Escherichia coli O157:H7: ilvC, Ketol-acid reductoisomerase (NADP(+)) (P58256; by sequence model)
- Escherichia coli O157:H7 (strain EC4115 / EHEC): ilvC, Ketol-acid reductoisomerase (NADP(+)) (B5YY23; by sequence model)
- Escherichia coli O17:K52:H18 (strain UMN026 / ExPEC): ilvC, Ketol-acid reductoisomerase (NADP(+)) (B7NF81; by sequence model)
- Escherichia coli O1:K1 / APEC: ilvC, Ketol-acid reductoisomerase (NADP(+)) (A1AHU6; by sequence model)
- Escherichia coli O45:K1 (strain S88 / ExPEC): ilvC, Ketol-acid reductoisomerase (NADP(+)) (B7MGI6; by sequence model)
- Escherichia coli O6:H1 (strain CFT073 / ATCC 700928 / UPEC): ilvC, Ketol-acid reductoisomerase (NADP(+)) (Q8FBR2; by sequence model)
- Escherichia coli O6:K15:H31 (strain 536 / UPEC): ilvC, Ketol-acid reductoisomerase (NADP(+)) (Q0TAU6; by sequence model)
- Escherichia coli O7:K1 (strain IAI39 / ExPEC): ilvC, Ketol-acid reductoisomerase (NADP(+)) (B7NTG7; by sequence model)
- Escherichia coli O8 (strain IAI1): ilvC, Ketol-acid reductoisomerase (NADP(+)) (B7M5C2; by sequence model)
- Escherichia coli O81 (strain ED1a): ilvC, Ketol-acid reductoisomerase (NADP(+)) (B7N269; by sequence model)
- Escherichia coli O9:H4 (strain HS): ilvC, Ketol-acid reductoisomerase (NADP(+)) (A8A6N0; by sequence model)
- Escherichia fergusonii (strain ATCC 35469 / DSM 13698 / CCUG 18766 / IAM 14443 / JCM 21226 / LMG 7866 / NBRC 102419 / NCTC 12128 / CDC 0568-73): ilvC, Ketol-acid reductoisomerase (NADP(+)) (B7LU79; by sequence model)
- Flavobacterium johnsoniae (strain ATCC 17061 / DSM 2064 / JCM 8514 / BCRC 14874 / CCUG 350202 / NBRC 14942 / NCIMB 11054 / UW101) (Cytophaga johnsonae): ilvC, Ketol-acid reductoisomerase (NADP(+)) (A5FFY3; by sequence model)
- Frankia alni (strain DSM 45986 / CECT 9034 / ACN14a): ilvC, Ketol-acid reductoisomerase (NADP(+)) (Q0RDI8; by sequence model)
- Frankia casuarinae (strain DSM 45818 / CECT 9043 / HFP020203 / CcI3): ilvC, Ketol-acid reductoisomerase (NADP(+)) (Q2J6V2; by sequence model)
- Gamma-proteobacterium EBAC31A08: ilvC, Ketol-acid reductoisomerase (NADP(+)) (Q9F7L6; by sequence model)
- Geobacillus kaustophilus (strain HTA426): ilvC, Ketol-acid reductoisomerase (NADP(+)) (Q5KWJ2; by sequence model)
- Geobacillus sp. (strain WCH70): ilvC, Ketol-acid reductoisomerase (NADP(+)) (C5D5M1; by sequence model)
- Geobacillus thermodenitrificans (strain NG80-2): ilvC, Ketol-acid reductoisomerase (NADP(+)) (A4IRH9; by sequence model)
- Geobacter metallireducens (strain ATCC 53774 / DSM 7210 / GS-15): ilvC, Ketol-acid reductoisomerase (NADP(+)) (Q39W76; by sequence model)
- Geobacter sulfurreducens (strain ATCC 51573 / DSM 12127 / PCA): ilvC, Ketol-acid reductoisomerase (NADP(+)) (Q74BW9; by sequence model)
- Geotalea daltonii (strain DSM 22248 / JCM 15807 / FRC-32) (Geobacter daltonii): ilvC, Ketol-acid reductoisomerase (NADP(+)) (B9M5B1; by sequence model)
- Geotalea uraniireducens (strain Rf4) (Geobacter uraniireducens): ilvC, Ketol-acid reductoisomerase (NADP(+)) (A5G7V3; by sequence model)
- Gillisella ampelina (strain ATCC BAA-846 / DSM 112012 / S4) (Agrobacterium vitis): ilvC, Ketol-acid reductoisomerase (NADP(+)) (B9JXM6; by sequence model)
- Glaesserella parasuis serovar 5 (strain SH0165) (Haemophilus parasuis): ilvC, Ketol-acid reductoisomerase (NADP(+)) (B8F6G2; by sequence model)
- Gloeobacter violaceus (strain ATCC 29082 / PCC 7421): ilvC, Ketol-acid reductoisomerase (NADP(+)) (Q7NH80; by sequence model)
- Gloeothece citriformis (strain PCC 7424) (Cyanothece sp. (strain PCC 7424)): ilvC, Ketol-acid reductoisomerase (NADP(+)) (B7KF23; by sequence model)
- Gluconacetobacter diazotrophicus (strain ATCC 49037 / DSM 5601 / CCUG 37298 / CIP 103539 / LMG 7603 / PAl5): ilvC, Ketol-acid reductoisomerase (NADP(+)) (A9GZJ4; by sequence model)
- Gluconobacter oxydans (strain 621H) (Gluconobacter suboxydans): ilvC, Ketol-acid reductoisomerase (NADP(+)) (Q5FRY8; by sequence model)
- Granulibacter bethesdensis (strain ATCC BAA-1260 / CGDNIH1): ilvC, Ketol-acid reductoisomerase (NADP(+)) (Q0BS26; by sequence model)
- Haemophilus influenzae (strain 86-028NP): ilvC, Ketol-acid reductoisomerase (NADP(+)) (Q4QMN4; by sequence model)
- Haemophilus influenzae (strain ATCC 51907 / DSM 11121 / KW20 / Rd): ilvC, Ketol-acid reductoisomerase (NADP(+)) (P44822; by sequence model)
- Haemophilus influenzae (strain PittEE): ilvC, Ketol-acid reductoisomerase (NADP(+)) (A5UE34; by sequence model)
- Haemophilus influenzae (strain PittGG): ilvC, Ketol-acid reductoisomerase (NADP(+)) (A5UHH1; by sequence model)
- Hahella chejuensis (strain KCTC 2396): ilvC, Ketol-acid reductoisomerase (NADP(+)) (Q2S9V9; by sequence model)
- Halalkalibacterium halodurans (strain ATCC BAA-125 / DSM 18197 / FERM 7344 / JCM 9153 / C-125) (Bacillus halodurans): ilvC, Ketol-acid reductoisomerase (NADP(+)) (Q9K8E7; by sequence model)
- Haloarcula marismortui (strain ATCC 43049 / DSM 3752 / JCM 8966 / VKM B-1809) (Halobacterium marismortui): ilvC, Ketol-acid reductoisomerase (NADP(+)) (Q5V520; by sequence model)
- Haloquadratum walsbyi (strain DSM 16790 / HBSQ001): ilvC, Ketol-acid reductoisomerase (NADP(+)) (Q18GT4; by sequence model)
- Halorhodospira halophila (strain DSM 244 / SL1) (Ectothiorhodospira halophila (strain DSM 244 / SL1)): ilvC, Ketol-acid reductoisomerase (NADP(+)) (A1WUW3; by sequence model)
- Halothermothrix orenii (strain H 168 / OCM 544 / DSM 9562): ilvC, Ketol-acid reductoisomerase (NADP(+)) (B8CX20; by sequence model)
- Helicobacter acinonychis (strain Sheeba): ilvC, Ketol-acid reductoisomerase (NADP(+)) (Q17X66; by sequence model)
- Helicobacter hepaticus (strain ATCC 51449 / 3B1): ilvC, Ketol-acid reductoisomerase (NADP(+)) (Q7VGW6; by sequence model)
- Helicobacter pylori (strain ATCC 700392 / 26695) (Campylobacter pylori): ilvC, Ketol-acid reductoisomerase (NADP(+)) (O25097; by sequence model)
- Helicobacter pylori (strain HPAG1): ilvC, Ketol-acid reductoisomerase (NADP(+)) (Q1CUH1; by sequence model)
- Helicobacter pylori (strain J99 / ATCC 700824) (Campylobacter pylori J99): ilvC, Ketol-acid reductoisomerase (NADP(+)) (Q9ZMA9; by sequence model)
- Helicobacter pylori (strain P12): ilvC, Ketol-acid reductoisomerase (NADP(+)) (C0QMX0; by sequence model)
- Helicobacter pylori (strain Shi470): ilvC, Ketol-acid reductoisomerase (NADP(+)) (B2USG1; by sequence model)
- Heliobacterium modesticaldum (strain ATCC 51547 / Ice1): ilvC, Ketol-acid reductoisomerase (NADP(+)) (B0TCQ9; by sequence model)
- Herminiimonas arsenicoxydans: ilvC, Ketol-acid reductoisomerase (NADP(+)) (A4G4H8; by sequence model)
- Herpetosiphon aurantiacus (strain ATCC 23779 / DSM 785 / 114-95): ilvC, Ketol-acid reductoisomerase (NADP(+)) (A9AZM5; by sequence model)
- Histophilus somni (strain 129Pt) (Haemophilus somnus): ilvC, Ketol-acid reductoisomerase (NADP(+)) (Q0I511; by sequence model)
- Histophilus somni (strain 2336) (Haemophilus somnus): ilvC, Ketol-acid reductoisomerase (NADP(+)) (B0UWE8; by sequence model)
- Hydrogenovibrio crunogenus (strain DSM 25203 / XCL-2) (Thiomicrospira crunogena): ilvC, Ketol-acid reductoisomerase (NADP(+)) (Q31HZ1; by sequence model)
- Hyphomonas neptunium (strain ATCC 15444): ilvC, Ketol-acid reductoisomerase (NADP(+)) (Q0C516; by sequence model)
- Jannaschia sp. (strain CCS1): ilvC, Ketol-acid reductoisomerase (NADP(+)) (Q28T07; by sequence model)
- Janthinobacterium sp. (strain Marseille) (Minibacterium massiliensis): ilvC, Ketol-acid reductoisomerase (NADP(+)) (A6SZZ1; by sequence model)
- Kineococcus radiotolerans (strain ATCC BAA-149 / DSM 14245 / SRS30216): ilvC, Ketol-acid reductoisomerase (NADP(+)) (A6W7N6; by sequence model)
- Klebsiella pneumoniae subsp. pneumoniae (strain ATCC 700721 / MGH 78578): ilvC, Ketol-acid reductoisomerase (NADP(+)) (A6TGG1; by sequence model)
- Klebsiella variicola (strain 342) (Klebsiella pneumoniae): ilvC, Ketol-acid reductoisomerase (NADP(+)) (B5XYZ8; by sequence model)
- Kocuria rhizophila (strain ATCC 9341 / DSM 348 / NBRC 103217 / DC2201): ilvC, Ketol-acid reductoisomerase (NADP(+)) (B2GFJ7; by sequence model)
- Koribacter versatilis (strain Ellin345): ilvC, Ketol-acid reductoisomerase (NADP(+)) (Q1ILZ3; by sequence model)
- Lachnoclostridium phytofermentans (strain ATCC 700394 / DSM 18823 / ISDg) (Clostridium phytofermentans): ilvC, Ketol-acid reductoisomerase (NADP(+)) (A9KQ65; by sequence model)
- Lactococcus lactis subsp. cremoris (strain MG1363): ilvC, Ketol-acid reductoisomerase (NADP(+)) (A2RKQ6; by sequence model)
- Lactococcus lactis subsp. cremoris (strain SK11): ilvC, Ketol-acid reductoisomerase (NADP(+)) (Q02YY8; by sequence model)
- Laribacter hongkongensis (strain HLHK9): ilvC, Ketol-acid reductoisomerase (NADP(+)) (C1DA41; by sequence model)
- Leifsonia xyli subsp. xyli (strain CTCB07): ilvC, Ketol-acid reductoisomerase (NADP(+)) (Q6AEP2; by sequence model)
- Leptospira biflexa serovar Patoc (strain Patoc 1 / ATCC 23582 / Paris): ilvC, Ketol-acid reductoisomerase (NADP(+)) (B0SL33; by sequence model)
- Leptospira biflexa serovar Patoc (strain Patoc 1 / Ames): ilvC, Ketol-acid reductoisomerase (NADP(+)) (B0SCQ5; by sequence model)
- Leptospira borgpetersenii serovar Hardjo-bovis (strain JB197): ilvC, Ketol-acid reductoisomerase (NADP(+)) (Q04P56; by sequence model)
- Leptospira borgpetersenii serovar Hardjo-bovis (strain L550): ilvC, Ketol-acid reductoisomerase (NADP(+)) (Q056H8; by sequence model)
- Leptospira interrogans serogroup Icterohaemorrhagiae serovar Lai (strain 56601): ilvC, Ketol-acid reductoisomerase (NADP(+)) (Q8EYH2; by sequence model)
- Leptospira interrogans serogroup Icterohaemorrhagiae serovar copenhageni (strain Fiocruz L1-130): ilvC, Ketol-acid reductoisomerase (NADP(+)) (Q72M00; by sequence model)
- Leptothrix cholodnii (strain ATCC 51168 / LMG 8142 / SP-6) (Leptothrix discophora (strain SP-6)): ilvC, Ketol-acid reductoisomerase (NADP(+)) (B1XYB1; by sequence model)
- Leuconostoc mesenteroides subsp. cremoris: ilvC, Ketol-acid reductoisomerase (NADP(+)) (P97115; by sequence model)
- Leuconostoc mesenteroides subsp. mesenteroides (strain ATCC 8293 / DSM 20343 / BCRC 11652 / CCM 1803 / JCM 6124 / NCDO 523 / NBRC 100496 / NCIMB 8023 / NCTC 12954 / NRRL B-1118 / 37Y): ilvC, Ketol-acid reductoisomerase (NADP(+)) (Q03UU4; by sequence model)
- Listeria innocua serovar 6a (strain ATCC BAA-680 / CLIP 11262): ilvC, Ketol-acid reductoisomerase (NADP(+)) (Q92A29; by sequence model)
- Listeria monocytogenes serotype 4a (strain HCC23): ilvC, Ketol-acid reductoisomerase (NADP(+)) (B8DBU5; by sequence model)
- Listeria monocytogenes serotype 4b (strain CLIP80459): ilvC, Ketol-acid reductoisomerase (NADP(+)) (C1KWT0; by sequence model)
- Listeria monocytogenes serotype 4b (strain F2365): ilvC, Ketol-acid reductoisomerase (NADP(+)) (Q71Y36; by sequence model)
- Listeria monocytogenes serovar 1/2a (strain ATCC BAA-679 / EGD-e): ilvC, Ketol-acid reductoisomerase (NADP(+)) (Q8Y5S0; by sequence model)
- Listeria welshimeri serovar 6b (strain ATCC 35897 / DSM 20650 / CCUG 15529 / CIP 8149 / NCTC 11857 / SLCC 5334 / V8): ilvC, Ketol-acid reductoisomerase (NADP(+)) (A0AK91; by sequence model)
- Lysinibacillus sphaericus (strain C3-41): ilvC, Ketol-acid reductoisomerase (NADP(+)) (B1HR99; by sequence model)
- Macrococcoides caseolyticum (strain JCSC5402) (Macrococcus caseolyticus): ilvC, Ketol-acid reductoisomerase (NADP(+)) (B9EBF4; by sequence model)
- Magnetococcus marinus (strain ATCC BAA-1437 / JCM 17883 / MC-1): ilvC, Ketol-acid reductoisomerase (NADP(+)) (A0L626; by sequence model)
- Magnetospirillum molischianum (Rhodospirillum molischianum): ilvC, Ketol-acid reductoisomerase (NADP(+)) (O32414; by sequence model)
- Mannheimia succiniciproducens (strain KCTC 0769BP / MBEL55E): ilvC, Ketol-acid reductoisomerase (NADP(+)) (Q65WK8; by sequence model)
- Maridesulfovibrio salexigens (strain ATCC 14822 / DSM 2638 / NCIMB 8403 / VKM B-1763) (Desulfovibrio salexigens): ilvC, Ketol-acid reductoisomerase (NADP(+)) (C6BXE6; by sequence model)
- Marinobacter nauticus (strain ATCC 700491 / DSM 11845 / VT8) (Marinobacter aquaeolei): ilvC, Ketol-acid reductoisomerase (NADP(+)) (A1TZ11; by sequence model)
- Marinomonas sp. (strain MWYL1): ilvC, Ketol-acid reductoisomerase (NADP(+)) (A6W216; by sequence model)
- Mesorhizobium japonicum (strain LMG 29417 / CECT 9101 / MAFF 303099) (Mesorhizobium loti (strain MAFF 303099)): ilvC, Ketol-acid reductoisomerase (NADP(+)) (Q98KM7; by sequence model)
- Methanobrevibacter smithii (strain ATCC 35061 / DSM 861 / OCM 144 / PS): ilvC, Ketol-acid reductoisomerase (NADP(+)) (A5UMJ9; by sequence model)
- Methanocaldococcus jannaschii (strain ATCC 43067 / DSM 2661 / JAL-1 / JCM 10045 / NBRC 100440) (Methanococcus jannaschii): ilvC, Ketol-acid reductoisomerase (NADP(+)) (Q58938; by sequence model)
- Methanocella arvoryzae (strain DSM 22066 / NBRC 105507 / MRE50): ilvC, Ketol-acid reductoisomerase (NADP(+)) (Q0W834; by sequence model)
- Methanococcoides burtonii (strain DSM 6242 / NBRC 107633 / OCM 468 / ACE-M): ilvC, Ketol-acid reductoisomerase (NADP(+)) (Q12Y03; by sequence model)
- Methanococcus maripaludis (strain C5 / ATCC BAA-1333): ilvC, Ketol-acid reductoisomerase (NADP(+)) (A4FYE4; by sequence model)
- Methanococcus maripaludis (strain C6 / ATCC BAA-1332): ilvC, Ketol-acid reductoisomerase (NADP(+)) (A9A7D0; by sequence model)
- Methanococcus maripaludis (strain C7 / ATCC BAA-1331): ilvC, Ketol-acid reductoisomerase (NADP(+)) (A6VJW0; by sequence model)
- Methanococcus maripaludis (strain DSM 14266 / JCM 13030 / NBRC 101832 / S2 / LL): ilvC, Ketol-acid reductoisomerase (NADP(+)) (Q6LZH4; by sequence model)
- Methanococcus vannielii (strain ATCC 35089 / DSM 1224 / JCM 13029 / OCM 148 / SB): ilvC, Ketol-acid reductoisomerase (NADP(+)) (A6USF9; by sequence model)
- Methanocorpusculum labreanum (strain ATCC 43576 / DSM 4855 / Z): ilvC, Ketol-acid reductoisomerase (NADP(+)) (A2SR20; by sequence model)
- Methanoculleus marisnigri (strain ATCC 35101 / DSM 1498 / JR1): ilvC, Ketol-acid reductoisomerase (NADP(+)) (A3CXJ5; by sequence model)
- Methanopyrus kandleri (strain AV19 / DSM 6324 / JCM 9639 / NBRC 100938): ilvC, Ketol-acid reductoisomerase (NADP(+)) (Q8TX44; by sequence model)
- Methanoregula boonei (strain DSM 21154 / JCM 14090 / 6A8): ilvC, Ketol-acid reductoisomerase (NADP(+)) (A7I5I8; by sequence model)
- Methanosarcina acetivorans (strain ATCC 35395 / DSM 2834 / JCM 12185 / C2A): ilvC, Ketol-acid reductoisomerase (NADP(+)) (Q8TJJ4; by sequence model)
- Methanosarcina barkeri (strain Fusaro / DSM 804): ilvC, Ketol-acid reductoisomerase (NADP(+)) (Q46FY8; by sequence model)
- Methanosarcina mazei (strain ATCC BAA-159 / DSM 3647 / Goe1 / Go1 / JCM 11833 / OCM 88) (Methanosarcina frisia): ilvC, Ketol-acid reductoisomerase (NADP(+)) (Q8PZ26; by sequence model)
- Methanosphaera stadtmanae (strain ATCC 43021 / DSM 3091 / JCM 11832 / MCB-3): ilvC, Ketol-acid reductoisomerase (NADP(+)) (Q2NI95; by sequence model)
- Methanosphaerula palustris (strain ATCC BAA-1556 / DSM 19958 / E1-9c): ilvC, Ketol-acid reductoisomerase (NADP(+)) (B8GIC5; by sequence model)
- Methanospirillum hungatei JF-1 (strain ATCC 27890 / DSM 864 / NBRC 100397 / JF-1): ilvC, Ketol-acid reductoisomerase (NADP(+)) (Q2FM37; by sequence model)
- Methanothermobacter thermautotrophicus (strain ATCC 29096 / DSM 1053 / JCM 10044 / NBRC 100330 / Delta H) (Methanobacterium thermoautotrophicum): ilvC, Ketol-acid reductoisomerase (NADP(+)) (O27491; by sequence model)
- Methanothrix thermoacetophila (strain DSM 6194 / JCM 14653 / NBRC 101360 / PT) (Methanosaeta thermophila): ilvC, Ketol-acid reductoisomerase (NADP(+)) (A0B5E0; by sequence model)
- Methylibium petroleiphilum (strain ATCC BAA-1232 / LMG 22953 / PM1): ilvC, Ketol-acid reductoisomerase (NADP(+)) (A2SHM0; by sequence model)
- Methylobacillus flagellatus (strain ATCC 51484 / DSM 6875 / VKM B-1610 / KT): ilvC, Ketol-acid reductoisomerase (NADP(+)) (Q1GZE9; by sequence model)
- Methylobacterium nodulans (strain LMG 21967 / CNCM I-2342 / ORS 2060): ilvC, Ketol-acid reductoisomerase (NADP(+)) (B8IGT3; by sequence model)
- Methylobacterium radiotolerans (strain ATCC 27329 / DSM 1819 / JCM 2831 / NBRC 15690 / NCIMB 10815 / 0-1): ilvC, Ketol-acid reductoisomerase (NADP(+)) (B1LXF3; by sequence model)
- Methylobacterium sp. (strain 4-46): ilvC, Ketol-acid reductoisomerase (NADP(+)) (B0U8N5; by sequence model)
- Methylocella silvestris (strain DSM 15510 / CIP 108128 / LMG 27833 / NCIMB 13906 / BL2): ilvC, Ketol-acid reductoisomerase (NADP(+)) (B8EKP4; by sequence model)
- Methylococcus capsulatus (strain ATCC 33009 / NCIMB 11132 / Bath): ilvC, Ketol-acid reductoisomerase (NADP(+)) (Q605K9; by sequence model)
- Methylorubrum extorquens (strain CM4 / NCIMB 13688) (Methylobacterium extorquens): ilvC, Ketol-acid reductoisomerase (NADP(+)) (B7KYZ3; by sequence model)
- Methylorubrum extorquens (strain PA1) (Methylobacterium extorquens): ilvC, Ketol-acid reductoisomerase (NADP(+)) (A9VZF3; by sequence model)
- Methylorubrum populi (strain ATCC BAA-705 / NCIMB 13946 / BJ001) (Methylobacterium populi): ilvC, Ketol-acid reductoisomerase (NADP(+)) (B1ZI53; by sequence model)
- Microcystis aeruginosa (strain NIES-843 / IAM M-2473): ilvC, Ketol-acid reductoisomerase (NADP(+)) (B0JRP2; by sequence model)
- Moorella thermoacetica (strain ATCC 39073 / JCM 9320): ilvC, Ketol-acid reductoisomerase (NADP(+)) (Q2RIS6; by sequence model)
- Mycobacterium avium: ilvC, Ketol-acid reductoisomerase (NADP(+)) (Q59500; by sequence model)
- Mycobacterium avium (strain 104): ilvC, Ketol-acid reductoisomerase (NADP(+)) (A0QJC6; by sequence model)
- Mycobacterium bovis (strain ATCC BAA-935 / AF2122/97): ilvC, Ketol-acid reductoisomerase (NADP(+)) (P65150; by sequence model)
- Mycobacterium bovis (strain BCG / Pasteur 1173P2): ilvC, Ketol-acid reductoisomerase (NADP(+)) (A1KMZ6; by sequence model)
- Mycobacterium leprae (strain TN): ilvC, Ketol-acid reductoisomerase (NADP(+)) (O33114; by sequence model)
- Mycobacterium sp. (strain JLS): ilvC, Ketol-acid reductoisomerase (NADP(+)) (A3PXP9; by sequence model)
- Mycobacterium sp. (strain KMS): ilvC, Ketol-acid reductoisomerase (NADP(+)) (A1UE95; by sequence model)
- Mycobacterium sp. (strain MCS): ilvC, Ketol-acid reductoisomerase (NADP(+)) (Q1BAR7; by sequence model)
- Mycobacterium tuberculosis (strain ATCC 25177 / H37Ra): ilvC, Ketol-acid reductoisomerase (NADP(+)) (A5U713; by sequence model)
- Mycobacterium tuberculosis (strain CDC 1551 / Oshkosh): ilvC, Ketol-acid reductoisomerase (NADP(+)) (P9WKJ6; by sequence model)
- Mycobacterium ulcerans (strain Agy99): ilvC, Ketol-acid reductoisomerase (NADP(+)) (A0PPY3; by sequence model)
- Mycolicibacterium gilvum (strain PYR-GCK) (Mycobacterium gilvum (strain PYR-GCK)): ilvC, Ketol-acid reductoisomerase (NADP(+)) (A4TE07; by sequence model)
- Mycolicibacterium paratuberculosis (strain ATCC BAA-968 / K-10) (Mycobacterium paratuberculosis): ilvC, Ketol-acid reductoisomerase (NADP(+)) (Q73VH7; by sequence model)
- Mycolicibacterium smegmatis (strain ATCC 700084 / mc(2)155) (Mycobacterium smegmatis): ilvC, Ketol-acid reductoisomerase (NADP(+)) (A0QUX8; by sequence model)
- Mycolicibacterium vanbaalenii (strain DSM 7251 / JCM 13017 / BCRC 16820 / KCTC 9966 / NRRL B-24157 / PYR-1) (Mycobacterium vanbaalenii): ilvC, Ketol-acid reductoisomerase (NADP(+)) (A1T6Y9; by sequence model)
- Natronomonas pharaonis (strain ATCC 35678 / DSM 2160 / CIP 103997 / JCM 8858 / NBRC 14720 / NCIMB 2260 / Gabara) (Halobacterium pharaonis): ilvC, Ketol-acid reductoisomerase (NADP(+)) (Q3IRQ2; by sequence model)
- Neisseria gonorrhoeae (strain ATCC 700825 / FA 1090): ilvC, Ketol-acid reductoisomerase (NADP(+)) (Q5F7E5; by sequence model)
- Neisseria meningitidis serogroup A / serotype 4A (strain DSM 15465 / Z2491): ilvC, Ketol-acid reductoisomerase (NADP(+)) (Q9JTI3; by sequence model)
- Neisseria meningitidis serogroup B (strain ATCC BAA-335 / MC58): ilvC, Ketol-acid reductoisomerase (NADP(+)) (Q9JYI2; by sequence model)
- Neisseria meningitidis serogroup C (strain 053442): ilvC, Ketol-acid reductoisomerase (NADP(+)) (A9M177; by sequence model)
- Neisseria meningitidis serogroup C / serotype 2a (strain ATCC 700532 / DSM 15464 / FAM18): ilvC, Ketol-acid reductoisomerase (NADP(+)) (A1KUZ8; by sequence model)
- Neurospora crassa (strain ATCC 24698 / 74-OR23-1A / CBS 708.71 / DSM 1257 / FGSC 987): ilv-2, Ketol-acid reductoisomerase, mitochondrial (P38674)
- Nitratidesulfovibrio vulgaris (strain ATCC 29579 / DSM 644 / CCUG 34227 / NCIMB 8303 / VKM B-1760 / Hildenborough) (Desulfovibrio vulgaris): ilvC, Ketol-acid reductoisomerase (NADP(+)) (Q72CA6; by sequence model)
- Nitratidesulfovibrio vulgaris (strain DP4) (Desulfovibrio vulgaris): ilvC, Ketol-acid reductoisomerase (NADP(+)) (A1VE41; by sequence model)
- Nitratidesulfovibrio vulgaris (strain DSM 19637 / Miyazaki F) (Desulfovibrio vulgaris): ilvC, Ketol-acid reductoisomerase (NADP(+)) (B8DNQ9; by sequence model)
- Nitratiruptor sp. (strain SB155-2): ilvC, Ketol-acid reductoisomerase (NADP(+)) (A6Q461; by sequence model)
- Nitrobacter hamburgensis (strain DSM 10229 / NCIMB 13809 / X14): ilvC, Ketol-acid reductoisomerase (NADP(+)) (Q1QJU8; by sequence model)
- Nitrobacter winogradskyi (strain ATCC 25391 / DSM 10237 / CIP 104748 / NCIMB 11846 / Nb-255): ilvC, Ketol-acid reductoisomerase (NADP(+)) (Q3SQ46; by sequence model)
- Nitrosococcus oceani (strain ATCC 19707 / BCRC 17464 / JCM 30415 / NCIMB 11848 / C-107): ilvC, Ketol-acid reductoisomerase (NADP(+)) (Q3J875; by sequence model)
- Nitrosomonas europaea (strain ATCC 19718 / CIP 103999 / KCTC 2705 / NBRC 14298): ilvC, Ketol-acid reductoisomerase (NADP(+)) (Q82UZ3; by sequence model)
- Nitrosomonas eutropha (strain DSM 101675 / C91 / Nm57): ilvC, Ketol-acid reductoisomerase (NADP(+)) (Q0AGM0; by sequence model)
- Nitrosopumilus maritimus (strain SCM1): ilvC, Ketol-acid reductoisomerase (NADP(+)) (A9A2E4; by sequence model)
- Nitrosospira multiformis (strain ATCC 25196 / NCIMB 11849 / C 71): ilvC, Ketol-acid reductoisomerase (NADP(+)) (Q2YBU1; by sequence model)
- Nocardia farcinica (strain IFM 10152): ilvC, Ketol-acid reductoisomerase (NADP(+)) (Q5YRW2; by sequence model)
- Nostoc punctiforme (strain ATCC 29133 / PCC 73102): ilvC, Ketol-acid reductoisomerase (NADP(+)) (B2J2U6; by sequence model)
- Nostoc sp. (strain PCC 7120 / SAG 25.82 / UTEX 2576): ilvC, Ketol-acid reductoisomerase (NADP(+)) (Q8YUM5; by sequence model)
- Novosphingobium aromaticivorans (strain ATCC 700278 / DSM 12444 / CCUG 56034 / CIP 105152 / NBRC 16084 / F199): ilvC, Ketol-acid reductoisomerase (NADP(+)) (Q2G623; by sequence model)
- Oceanobacillus iheyensis (strain DSM 14371 / CIP 107618 / JCM 11309 / KCTC 3954 / HTE831): ilvC, Ketol-acid reductoisomerase (NADP(+)) (Q8EN66; by sequence model)
- Oleidesulfovibrio alaskensis (strain ATCC BAA-1058 / DSM 17464 / G20) (Desulfovibrio alaskensis): ilvC, Ketol-acid reductoisomerase (NADP(+)) (Q30ZD3; by sequence model)
- Oryza sativa subsp. japonica (Rice): Os05g0573700, Ketol-acid reductoisomerase, chloroplastic (Q65XK0)
- Paraburkholderia phymatum (strain DSM 17167 / CIP 108236 / LMG 21445 / STM815) (Burkholderia phymatum): ilvC, Ketol-acid reductoisomerase (NADP(+)) (B2JDN9; by sequence model)
- Paraburkholderia phytofirmans (strain DSM 17436 / LMG 22146 / PsJN) (Burkholderia phytofirmans): ilvC, Ketol-acid reductoisomerase (NADP(+)) (B2T2D1; by sequence model)
- Paraburkholderia xenovorans (strain LB400): ilvC, Ketol-acid reductoisomerase (NADP(+)) (Q142I6; by sequence model)
- Paracidovorax citrulli (strain AAC00-1) (Acidovorax citrulli): ilvC, Ketol-acid reductoisomerase (NADP(+)) (A1TRT6; by sequence model)
- Paracoccus denitrificans (strain Pd 1222): ilvC, Ketol-acid reductoisomerase (NADP(+)) (A1B2W3; by sequence model)
- Parafrankia sp. (strain EAN1pec): ilvC, Ketol-acid reductoisomerase (NADP(+)) (A8L548; by sequence model)
- Paramagnetospirillum magneticum (strain ATCC 700264 / AMB-1) (Magnetospirillum magneticum): ilvC, Ketol-acid reductoisomerase (NADP(+)) (Q2W1G2; by sequence model)
- Parasynechococcus marenigrum (strain WH8102): ilvC, Ketol-acid reductoisomerase (NADP(+)) (Q7U5Q1; by sequence model)
- Parvibaculum lavamentivorans (strain DS-1 / DSM 13023 / NCIMB 13966): ilvC, Ketol-acid reductoisomerase (NADP(+)) (A7HVZ2; by sequence model)
- Pasteurella multocida (strain Pm70): ilvC, Ketol-acid reductoisomerase (NADP(+)) (Q9CLF1; by sequence model)
- Pectobacterium atrosepticum (strain SCRI 1043 / ATCC BAA-672) (Erwinia carotovora subsp. atroseptica): ilvC, Ketol-acid reductoisomerase (NADP(+)) (Q6CZD1; by sequence model)
- Pectobacterium carotovorum subsp. carotovorum (strain PC1): ilvC, Ketol-acid reductoisomerase (NADP(+)) (C6DHG3; by sequence model)
- Pelagibacter ubique (strain HTCC1062): ilvC, Ketol-acid reductoisomerase (NADP(+)) (Q4FPQ6; by sequence model)
- Pelobacter propionicus (strain DSM 2379 / NBRC 103807 / OttBd1): ilvC, Ketol-acid reductoisomerase (NADP(+)) (A1AS39; by sequence model)
- Pelodictyon phaeoclathratiforme (strain DSM 5477 / BU-1): ilvC, Ketol-acid reductoisomerase (NADP(+)) (B4SDK7; by sequence model)
- Persephonella marina (strain DSM 14350 / EX-H1): ilvC, Ketol-acid reductoisomerase (NADP(+)) (C0QTD8; by sequence model)
- Petrotoga mobilis (strain DSM 10674 / SJ95): ilvC, Ketol-acid reductoisomerase (NADP(+)) (A9BGP6; by sequence model)
- Phenylobacterium zucineum (strain HLK1): ilvC, Ketol-acid reductoisomerase (NADP(+)) (B4RG67; by sequence model)
- Photobacterium profundum (strain SS9): ilvC, Ketol-acid reductoisomerase (NADP(+)) (Q6LVZ5; by sequence model)
- Photorhabdus laumondii subsp. laumondii (strain DSM 15139 / CIP 105565 / TT01) (Photorhabdus luminescens subsp. laumondii): ilvC, Ketol-acid reductoisomerase (NADP(+)) (Q7MYK9; by sequence model)
- Picosynechococcus sp. (strain ATCC 27264 / PCC 7002 / PR-6) (Agmenellum quadruplicatum): ilvC, Ketol-acid reductoisomerase (NADP(+)) (B1XL20; by sequence model)
- Pisum sativum (Garden pea) (Lathyrus oleraceus): PGAAIR, Ketol-acid reductoisomerase, chloroplastic (O82043)
- Polaromonas naphthalenivorans (strain CJ2): ilvC, Ketol-acid reductoisomerase (NADP(+)) (A1VN04; by sequence model)
- Polaromonas sp. (strain JS666 / ATCC BAA-500): ilvC, Ketol-acid reductoisomerase (NADP(+)) (Q12B50; by sequence model)
- Polynucleobacter asymbioticus (strain DSM 18221 / CIP 109841 / QLW-P1DMWA-1) (Polynucleobacter necessarius subsp. asymbioticus): ilvC, Ketol-acid reductoisomerase (NADP(+)) (A4SXR3; by sequence model)
- Polynucleobacter necessarius subsp. necessarius (strain STIR1): ilvC, Ketol-acid reductoisomerase (NADP(+)) (B1XUJ0; by sequence model)
- Populus euphratica (Euphrates poplar): Ketol-acid reductoisomerase, chloroplastic (P84534; by similarity)
- Prochlorococcus marinus (strain AS9601): ilvC, Ketol-acid reductoisomerase (NADP(+)) (A2BSN6; by sequence model)
- Prochlorococcus marinus (strain MIT 9211): ilvC, Ketol-acid reductoisomerase (NADP(+)) (A9BBT2; by sequence model)
- Prochlorococcus marinus (strain MIT 9215): ilvC, Ketol-acid reductoisomerase (NADP(+)) (A8G6C6; by sequence model)
- Prochlorococcus marinus (strain MIT 9301): ilvC, Ketol-acid reductoisomerase (NADP(+)) (A3PEE9; by sequence model)
- Prochlorococcus marinus (strain MIT 9303): ilvC, Ketol-acid reductoisomerase (NADP(+)) (A2CB87; by sequence model)
- Prochlorococcus marinus (strain MIT 9312): ilvC, Ketol-acid reductoisomerase (NADP(+)) (Q319H3; by sequence model)
- Prochlorococcus marinus (strain MIT 9313): ilvC, Ketol-acid reductoisomerase (NADP(+)) (Q7V8M5; by sequence model)
- Prochlorococcus marinus (strain MIT 9515): ilvC, Ketol-acid reductoisomerase (NADP(+)) (A2BY22; by sequence model)
- Prochlorococcus marinus (strain NATL1A): ilvC, Ketol-acid reductoisomerase (NADP(+)) (A2C482; by sequence model)
